Organism: Rattus norvegicus

Receptors in cell-cell communication lists:
1. Crhr1 (Corticotropin-releasing hormone receptor 1): listed by ConnectomeDB2025; PMID 11123370, 11416224, 15450949, 8612563, 9423932
2. Crhr2 (Corticotropin-releasing hormone receptor 2): listed by ConnectomeDB2025; PMID 11123370, 11416224, 15450949, 8612563, 9423932

Ligand: Ucn
Protein name: Urocortin